Organism: Homo sapiens
Source: DIANA-TarBase

Experimentally supported targets (18):
- BRD2 (bromodomain containing 2)
- CDC42EP3 (CDC42 effector protein 3)
- CLASRP (CLK4 associating serine/arginine rich protein)
- DDX49 (DEAD-box helicase 49)
- DLAT (dihydrolipoamide S-acetyltransferase)
- EDN3 (endothelin 3)
- GTF3C5 (general transcription factor IIIC subunit 5)
- JUN (Jun proto-oncogene, AP-1 transcription factor subunit)
- KDM6B (lysine demethylase 6B)
- MAPKBP1 (mitogen-activated protein kinase binding protein 1)
- PCGF1 (polycomb group ring finger 1)
- PLEKHG3 (pleckstrin homology and RhoGEF domain containing G3)
- SCAPER (S-phase cyclin A associated protein in the ER)
- SLC39A14 (solute carrier family 39 member 14)
- SLC44A2 (solute carrier family 44 member 2 (CTL2 blood group))
- TTC28 (tetratricopeptide repeat domain 28)
- TUBB4B (tubulin beta 4B class IVb)
- ZBTB7A (zinc finger and BTB domain containing 7A)

microRNA: hsa-miR-4787-5p
